MAN2 (SGD:S000005356)
GO-CAM causal activity model. Organism: Saccharomyces cerevisiae S288C.

Annotated activities:
- MAN2 has mannitol dehydrogenase activity [PMID 26996892]
- MAN2 has no recorded biological process [GO_REF:0000015]
Other statements:
- MAN2 has no recorded location [GO_REF:0000015]